DPM2, dolichyl-phosphate mannosyltransferase polypeptide 2, regulatory subunit (Homo sapiens)

Lipid-related gene in the LIPID MAPS Proteome Database (LMP003790). Gene ID 8818. UniProt O94777.

Synonyms: CDG1U
Alternate names: dolichol phosphate-mannose biosynthesis regulatory protein; DPM synthase subunit 2; DPM synthase complex subunit; dolichol-phosphate mannose synthase subunit 2
Map Location: 9q34.13
Summary: Dolichol-phosphate mannose (Dol-P-Man) serves as a donor of mannosyl residues on the lumenal side of the endoplasmic reticulum (ER). Lack of Dol-P-Man results in defective surface expression of GPI-anchored proteins. Dol-P-Man is synthesized from GDP-mannose and dolichol-phosphate on the cytosolic side of the ER by the enzyme dolichyl-phosphate mannosyltransferase. The protein encoded by this gene is a hydrophobic protein that contains 2 predicted transmembrane domains and a putative ER localization signal near the C terminus. This protein associates with DPM1 in vivo and is required for the ER localization and stable expression of DPM1 and also enhances the binding of dolichol-phosphate to DPM1. [provided by RefSeq, Jul 2008]
Disease: Congenital disorder of glycosylation 1U (CDG1U) [MIM
Function: Regulates the biosynthesis of dolichol phosphate- mannose. Regulatory subunit of the dolichol-phosphate mannose (DPM) synthase complex; essential for the ER localization and stable expression of DPM1. When associated with the GPI-GlcNAc transferase (GPI-GnT) complex enhances but is not essential for its activity.
Pathway: Protein modification; protein glycosylation.
Similarity: Belongs to the DPM2 family.
Subcellular Location: Endoplasmic reticulum membrane; Multi-pass membrane protein.
Subunit: Component of the dolichol-phosphate mannose (DPM) synthase complex composed of DPM1, DPM2 and DPM3; in the complex interacts directly with DPM3. Associates with the GPI-GlcNAc transferase (GPI-GnT) complex.
KEGG pathways: Glycosylphosphatidylinositol(GPI)-anchor biosynthesis; N-Glycan biosynthesis
Reactome pathways: Synthesis of dolichyl-phosphate mannose; Synthesis of glycosylphosphatidylinositol (GPI)
GO function: dolichyl-phosphate beta-D-mannosyltransferase activity (IEA); enzyme regulator activity (IEA)
GO process: cellular protein metabolic process (TAS); C-terminal protein lipidation (TAS); dolichol-linked oligosaccharide biosynthetic process (TAS); dolichol metabolic process (IEA); GPI anchor biosynthetic process (IDA); post-translational protein modification (TAS); preassembly of GPI anchor in ER membrane (TAS); protein N-linked glycosylation via asparagine (TAS); protein O-linked mannosylation (TAS); regulation of protein stability (IPI)
GO component: dolichol-phosphate-mannose synthase complex (IDA); endoplasmic reticulum membrane (TAS); glycosylphosphatidylinositol-N-acetylglucosaminyltransferase (GPI-GnT) complex (TAS); integral component of endoplasmic reticulum membrane (IEA); perinuclear region of cytoplasm (IEA)
Domains: Dolichol phosphate-mannose biosynthesis regulatory